High mobility group protein B1 (gene HMGB1, UniProt P10103, HMDBP13739); also called High mobility group protein 1, HMG-1

Organism: Bos taurus
Specific function: Multifunctional redox sensitive protein with various roles in different cellular compartments. In the nucleus is one of the major chromatin-associated non-histone proteins and acts as a DNA chaperone involved in replication, transcription, chromatin remodeling, V(D)J recombination, DNA repair and genome stability. Proposed to be an universal biosensor for nucleic acids. Promotes host inflammatory response to sterile and infectious signals and is involved in the coordination and integration of innate and adaptive immune responses. In the cytoplasm functions as sensor and/or chaperone for immunogenic nucleic acids implicating the activation of TLR9-mediated immune responses, and mediates autophagy. Acts as danger associated molecular pattern (DAMP) molecule that amplifies immune responses during tissue injury. Released to the extracellular environment can bind DNA, nucleosomes, IL-1 beta, CXCL12, AGER isoform 2/sRAGE, lipopolysaccharide (LPS) and lipoteichoic acid (LTA), and activates cells through engagement of multiple surface receptors. In the extracellular compartment fully reduced HMGB1 (released by necrosis) acts as a chemokine, disulfide HMGB1 (actively secreted) as a cytokine, and sulfonyl HMGB1 (released from apoptotic cells) promotes immunological tolerance (PubMed:23519706, PubMed:23446148, PubMed:23994764, PubMed:25048472). Has proangiogenic activity. May be involved in platelet activation. Binds to phosphatidylserine and phosphatidylethanolamide. Bound to RAGE mediates signaling for neuronal outgrowth. May play a role in accumulation of expanded polyglutamine (polyQ) proteins (By similarity).Nuclear functions are attributed to fully reduced HGMB1. Associates with chromatin and binds DNA with a preference to non-canonical DNA structures such as single-stranded DNA, DNA-containing cruciforms or bent structures, supercoiled DNA and ZDNA. Can bent DNA and enhance DNA flexibility by looping thus providing a mechanism to promote activities on various gene promoters by enhancing transcription factor binding and/or bringing distant regulatory sequences into close proximity. May be involved in nucleotide excision repair (NER), mismatch repair (MMR) and base excision repair (BER) pathways, and double strand break repair such as non-homologous end joining (NHEJ). Involved in V(D)J recombination by acting as a cofactor of the RAG complex: acts by stimulating cleavage and RAG protein binding at the 23 bp spacer of conserved recombination signal sequences (RSS) (By similarity). In vitro can displace histone H1 from highly bent DNA. Can restructure the canonical nucleosome leading to relaxation of structural constraints for transcription factor-binding (PubMed:22941653). Enhances binding of sterol regulatory element-binding proteins (SREBPs) such as SREBF1 to their cognate DNA sequences and increases their transcriptional activities. Facilitates binding of TP53 to DNA. May be involved in mitochondrial quality control and autophagy in a transcription-dependent fashion implicating HSPB1. Can modulate the activity of the telomerase complex and may be involved in telomere maintenance (By similarity).In the cytoplasm proposed to dissociate the BECN1:BCL2 complex via competitive interaction with BECN1 leading to autophagy activation. Involved in oxidative stress-mediated autophagy. Can protect BECN1 and ATG5 from calpain-mediated cleavage and thus proposed to control their proautophagic and proapoptotic functions and to regulate the extent and severity of inflammation-associated cellular injury. In myeloid cells has a protective role against endotoxemia and bacterial infection by promoting autophagy. Involved in endosomal translocation and activation of TLR9 in response to CpG-DNA in macrophages (By similarity).In the extracellular compartment (following either active secretion or passive release)involved in regulation of the inflammatory response. Fully reduced HGMB1 (which subsequently gets oxidized after release) in association with CXCL12 mediates the recruitment of inflammatory cells during the initial phase of tissue injury; the CXCL12:HMGB1 complex triggers CXCR4 homodimerization (By similarity). Induces the migration of monocyte-derived immature dendritic cells and seems to regulate adhesive and migratory functions of neutrophils implicating AGER/RAGE and ITGAM (PubMed:16966386). Can bind to various types of DNA and RNA including microbial unmethylated CpG-DNA to enhance the innate immune response to nucleic acids. Proposed to act in promiscuous DNA/RNA sensing which cooperates with subsequent discriminative sensing by specific pattern recognition receptors. Promotes extracellular DNA-induced AIM2 inflammasome activation implicating AGER/RAGE (By similarity). Disulfide HMGB1 binds to transmembrane receptors, such as AGER/RAGE, TLR2, TLR4 and probably TREM1, thus activating their signal transduction pathways (PubMed:17417641). Mediates the release of cytokines/chemokines such as TNF, IL-1, IL-6, IL-8, CCL2, CCL3, CCL4 and CXCL10. Promotes secretion of interferon-gamma by macrophage-stimulated natural killer (NK) cells in concert with other cytokines like IL-2 or IL-12. TLR4 is proposed to be the primary receptor promoting macrophage activation and signaling through TLR4 seems to implicate LY96/MD-2. In bacterial LPS- or LTA-mediated inflammatory responses binds to the endotoxins and transfers them to CD14 for signaling to the respective TLR4:LY96 and TLR2 complexes. Contributes to tumor proliferation by association with ACER/RAGE. Can bind to IL1-beta and signals through the IL1R1:IL1RAP receptor complex (By similarity). Binding to class A CpG activates cytokine production in plasmacytoid dendritic cells implicating TLR9, MYD88 and AGER/RAGE and can activate autoreactive B cells (PubMed:17417641). Via HMGB1-containing chromatin immune complexes may also promote B cell responses to endogenous TLR9 ligands through a B-cell receptor (BCR)-dependent and ACER/RAGE-independent mechanism (PubMed:20014975). Inhibits phagocytosis of apoptotic cells by macrophages; the function is dependent on poly-ADP-ribosylation and involves binding to phosphatidylserine on the cell surface of apoptotic cells. In adaptive immunity may be involved in enhancing immunity through activation of effector T-cells and suppression of regulatory T (TReg) cells. In contrast, without implicating effector or regulatory T-cells, required for tumor infiltration and activation of T-cells expressing the lymphotoxin LTA:LTB heterotrimer thus promoting tumor malignant progression. Also reported to limit proliferation of T-cells. Released HMGB1:nucleosome complexes formed during apoptosis can signal through TLR2 to induce cytokine production. Involved in induction of immunological tolerance by apoptotic cells; its pro-inflammatory activities when released by apoptotic cells are neutralized by reactive oxygen species (ROS)-dependent oxidation specifically on Cys-106. During macrophage activation by activated lymphocyte-derived self apoptotic DNA (ALD-DNA) promotes recruitment of ALD-DNA to endosomes (By similarity).
Domains: HMG_box (PF00505), HMG_box_2 (PF09011)

Pathways:
Autophagy - animal (map04140); Base excision repair (map03410); Necroptosis (map04217); Neutrophil extracellular trap formation (map04613)

Associated metabolites:
Lipopolysaccharide; Lipoteichoic acid

Gene Ontology:
Biological process: DNA repair; innate immune response; positive regulation of apoptotic process; autophagy; DNA recombination; elevation of cytosolic calcium ion concentration; positive regulation of ERK1 and ERK2 cascade; chromatin remodeling; regulation of transcription from RNA polymerase II promoter; positive regulation of transcription from RNA polymerase II promoter; positive regulation of cysteine-type endopeptidase activity involved in apoptotic process; positive regulation of interferon-alpha production; positive regulation of JNK cascade; positive regulation of DNA binding; DNA topological change; positive regulation of activated T cell proliferation; positive regulation of interleukin-12 production; nucleosome assembly; chromatin silencing; positive regulation of monocyte chemotaxis; negative regulation of interferon-gamma production; positive regulation of blood vessel endothelial cell migration; apoptotic cell clearance; inflammatory response to antigenic stimulus; positive regulation of tumor necrosis factor production; positive regulation of interleukin-6 production; T-helper 1 cell differentiation; positive regulation of interleukin-10 production; positive regulation of interleukin-8 production; positive regulation of vascular endothelial cell proliferation; activation of innate immune response; toll-like receptor 9 signaling pathway; B cell proliferation involved in immune response; dendritic cell chemotaxis; DNA geometric change; myeloid dendritic cell activation; negative regulation of apoptotic cell clearance; negative regulation of blood vessel endothelial cell migration; negative regulation of CD4-positive, alpha-beta T cell differentiation; negative regulation of RNA polymerase II transcription preinitiation complex assembly; neutrophil clearance; plasmacytoid dendritic cell activation; positive regulation of autophagy; positive regulation of chemokine (C-X-C motif) ligand 2 production; positive regulation of dendritic cell differentiation; positive regulation of DNA ligation; positive regulation of interleukin-1 production; positive regulation of mismatch repair; positive regulation of toll-like receptor 9 signaling pathway; regulation of restriction endodeoxyribonuclease activity; regulation of T cell mediated immune response to tumor cell; regulation of tolerance induction; T-helper 1 cell activation; V(D)J recombination
Cellular component: nucleus; extracellular space; cell surface; endosome; endoplasmic reticulum-Golgi intermediate compartment; chromatin; transcriptional repressor complex; condensed chromosome; alphav-beta3 integrin-HMGB1 complex
Molecular function: chemoattractant activity; transcription coactivator activity; histone binding; lyase activity; bubble DNA binding; single-stranded DNA binding; double-stranded DNA binding; unmethylated CpG binding; damaged DNA binding; integrin binding; lipopolysaccharide binding; transcription regulatory region sequence-specific DNA binding; phosphatidylserine binding; C-X-C chemokine binding; DNA binding, bending; DNA polymerase binding; four-way junction DNA binding; non-sequence-specific DNA binding, bending; RAGE receptor binding; repressing transcription factor binding; supercoiled DNA binding

References:
PMID 16305752, PMID 3194213, PMID 6141822, PMID 7202717, PMID 2365081, PMID 7409193, PMID 14532127, PMID 16966386, PMID 17417641, PMID 20014975, PMID 18599803, PMID 22941653, PMID 23446148, PMID 23994764, PMID 25048472